Reaction: NADP+ + (3R)-3-Hydroxydecanoyl-[acyl-carrier protein] <-> H+ + NADPH + 3-Oxodecanoyl-[acp] (SABIO-RK)